Identification of Novel miRNAs, Targeting Genes, Signaling Pathway, and the Small Molecule for Overcoming Oxaliplatin Resistance of Metastatic Colorectal Cancer
Identification of Novel miRNAs, Targeting Genes, Signaling Pathway, and the Small Molecule for Overcoming Oxaliplatin Resistance of Metastatic Colorectal Cancer. Md Misbah, et al. Biomed Res Int. 2022;2022:3825760. PMC9526582, F10

Gene interaction network (a) and pathway enrichment summary of common micro (mi)RNA targets. In (a), input genes are indicated by stripes with green circles representing downregulated genes and red representing upregulated genes in oxaliplatin-resistant colorectal cancer (CRC), while in (b), a schematic summary shows possible interactions of miRNAs and their oxaliplatin-resistant targets. The red background represents upregulation, and the green background indicates downregulation in oxaliplatin-resistant CRC, revealing significant expression in the respective validation dataset. Thick dashed black lines represent significant interactions, and thin black lines represent nonsignificant interactions. Oxaliplatin is represented by a blue background.

Candidate Homo sapiens genes, from OCR of the figure and alias matching: LRRC32, PSG1, C1R, VEGFA, CILP, IL4R, PCK1, LYN, CD36, FABP1, FLNA, NUMB, MIR636, DDR1
